4,4'-isopropylidenediphenol dimethacrylate
organism not stated, Comparative Toxicogenomics Database, MeSH C002462

4,4'-isopropylidenediphenol dimethacrylate results in increased activity of protein:
- AHR (PMID 18174953)
